Necroptosis pathway
Necroptosis in cancer: insight from epigenetic, post-transcriptional and post-translational modifications. Jinxin Tang, et al. J Hematol Oncol. 2025;18(NA). PMC12312280, F2

Overview of necroptosis pathway. The activation of necroptosis signaling can be triggered by the receptor-ligand interactions, including TNF-α/TNFR1, LPS/TLR4, TRAIL/TRAILR, FasL/Fas and Z-DNA/ZBP1. In the classic TNF-α/TNFR1 signaling, TNFR1 recruits TRADD, RIPK1, and multiple E3 ubiquitin ligases such as TRAF2, cIAP1/2, and LUBAC through its death domain to form Complex I. Within Complex I, RIPK1 undergoes ubiquitination, which mediates the recruitment and activation of the TAK1, TBK1, and IKK complexes, leading to the activation the NF-kβ pathway and triggering an inflammatory response. Under the action of deubiquitinating enzymes such as SPATA2 and CYLD, RIPK1 dissociates from Complex I and undergoes autophosphorylation at the S166 site, resulting in the formation of two distinct complexes, IIa and IIb, depending on the availability of caspase-8 within the cell. When caspase-8 is available, RIPK1 binds to FADD and caspase-8, forming Complex IIa, which promotes the activation of caspase-8 and subsequent cleavage of downstream caspase-3, ultimately resulting in apoptosis. However, when caspase-8 is inhibited or absent, RIPK1 will bind with RIPK3 to form Complex IIb. RIPK3 then undergoes autophosphorylation and activation, recruiting and phosphorylating MLKL, leading to its oligomerization and the disruption of membrane integrity, thus mediating the execution of necroptosis

Text mining of the figure suggests these Homo sapiens genes: FAS, TLR4, SPATA2, TIRAP, TRADD, FADD, CYLD, MYD88, RIPK1, TAB1, ZBP1, RIPK3, MLKL
Text mining of the figure suggests these Mus musculus genes: Fasl, Fas, Spata2, Tirap, Tradd, Fadd, Cyld, Myd88, Ripk1, Tab1, Tab2, Zbp1, lla, Ripk3, Mlkl
